Candidate Homo sapiens genes, from OCR of the figure and alias matching: BMP6, MIR31, PLAUR, CSPG4, MTSS1, CDH2, CSF2, C3, EPCAM, LIF, BCAR3, DAB2, JAG2, GDF15, STC2, HRAS, SOD2, FASN, TIMP2, ID3, HAS2, PLAU, TRIR, LCN2, IDH2, MMP3, XDH, TRAF6, VCAN, CDH13, MME, PTGES, ZBTB7A, TIMP3, NRAS, IL6, KLF6, RICTOR, HEY, TNS4, TGFA, FAP, MMP9, BMI1, SET, TRIB3, ADRB2, ZFPM1

Caption: Changes in genes associated with epithelial-to-mesenchymal transition after radiation. Using Pathway Studio, genes known to be associated with epithelial-to-mesenchymal transition and differentially expressed at a minimum of one time point after radiation with a p value ≤ 0.01 and fold change (negative or positive) of 1.5 or greater were identified. Red represents genes upregulated after irradiation whilst blue represents downregulated genes.
Paper: Cancer Stem Cell Signaling during Repopulation in Head and Neck Cancer. George D. Wilson, et al. Stem Cells Int. 2016;2016:1894782. PMC4736761, F4
Pathway figure: Changes in genes associated with epithelial-to-mesenchymal transition after radiation
